Automatic matches of the figure's words to Homo sapiens gene names (unchecked): TNF, EGFR, B3GNT5

Caption: Schematic of outer membrane protein-mediated pathogenesis. (A) BabA interacts with Lea antigen and enhances CagA translocation via the Type 4 secretion system (T4SS). HopQ interacts with CEACAMs, and is essential for CagA translocation. BabA and HopQ might interact with the T4SS in the membrane region of H. pylori, although this is unclear. (B) Absence of sLex antigen expression in the healthy stomach. H. pylori infection induces β3GnT5 expression in gastric epithelial cells and biosynthesis of the sLex antigen; sLex localizes to the membrane region of gastric epithelial cells. As a result, H. pylori can colonize by utilizing SabA, which interacts with the sLex antigen. Although the detailed mechanism is unclear, TNF and the T4SS are suggested to induce β3GnT5 expression. (C) OipA is suggested to induce phosphorylation of EGFR, leading to activation of focal adhesion kinase (FAK) and Akt-related signaling. Activated FAK induces actin stress fiber remodeling via the MAPK and Erk1/2 signaling pathway. In addition, phosphorylation of Akt can activate FoxO transcription factors and induce IL-8 production. The binding partner of OipA and whether OipA can cooperate with the T4SS are unclear.
Paper: Helicobacter pylori Outer Membrane Protein-Related Pathogenesis. Yuichi Matsuo, et al. Toxins (Basel). 2017 Mar;9(3):101. PMC5371856, Figure 1
Pathway figure: Outer membrane protein-mediated pathogenesis
